Automatic matches of the figure's words to Homo sapiens gene names (unchecked): NLRP3, HMGB1, IL1B, IL18, IL16, CCL2, CCL4, TNF
Automatic matches of the figure's words to Mus musculus gene names (unchecked): Nlrp3, Hmgb1, Il18, Il16, Ccl2, Ccl4, Til1, Tnf

Caption: Priming effects of stress on NLRP3 inflammasome in microglia. The mechanism of stress-induced microglial priming involves a 2-hit process: (1) In the first hit, stress increases the levels of glucocorticoids, and induces the alarmin HMGB1 to be translocated from the nucleus to the cytoplasm and then released to the extracellular space. Once released, HMGB1 binds its receptors (e.g., toll-like receptors, TLR) and induces upregulation of the NOD-like receptor NLRP3 expression in primed microglia, likely through the TLR/NFκB signaling pathway. (2) In the epileptic brain, seizures (second hit) activate primed microglia. The inflammasome complex is assembled and caspase-1 cleaves pro-IL-1β, resulting in secretion of mature IL-1β. (3) Besides NLRP3 inflammasome activation, seizures increase key inflammatory mediators, such as COX-2, PGE2, chemokines (CCLs), TNFα, and IL-6. (4) These inflammatory mediators act in concert with the subsequent activation of neighboring cells and the recruitment of myeloid cells, leading to a potentiated inflammatory response that worsens the brain injury. HMGB-1, high mobility group box-1; NLRP3, nucleotide-binding domain and leucine-rich repeat containing family, pyrin domain containing 3; TLR, Toll-like receptor; NF-κB, nuclear factor of kappa light polypeptide gene enhancer in B-cells; COX-2, cyclooxygenase 2; PGE2, Prostaglandin E2; CCLs, C-C motif chemokine ligands; TNFα, tumor necrosis factor alpha.
Paper: Impact of Stress on Epilepsy: Focus on Neuroinflammation—A Mini Review. Claudia Espinosa-Garcia, et al. Int J Mol Sci. 2021 Apr;22(8):4061. PMC8071059, F2
Pathway figure: Priming effects of stress on NLRP3 inflammasome in microglia
